Pathway figure: Carcinogen metabolism and bladder cancer: role of gut microbiota in disease and prevention
Paper: Carcinogen metabolism and bladder cancer: role of gut microbiota in disease and prevention. Shen Pan, et al. Front Cell Infect Microbiol. 2026 Jan 30;15(NA). PMC12901428, F2
Text mining of the figure suggests these Homo sapiens genes: CYP1A1, NAT1, CYP1A2, ERCC1, NAT2, CYP1B1, GSTT1, GSTM1, CYP2E1

Caption: Metabolic activation and detoxification pathways of bladder carcinogens, showing how compounds like aromatic amines and nitrosamines undergo bioactivation, leading to DNA adduct formation, alkylation, and oxidative damage
